Membrane Lipid Metabolism in Escherichia coli DH1
Subsystem of iECDH1ME8569_1439, a genome-scale metabolic model of Escherichia coli DH1. It holds 52 reactions and 17 genes.
The model file names no subsystems; reactions are grouped by the subsystem or pathway that their identifiers have in BiGG, VMH, KEGG or MetaCyc, so a group may be only a fragment of its pathway.

1. Acyl-CoA dehydrogenase (butanoyl-CoA), EC 1.3.99.3, 1.3.8.1, 1.3.99.-, 1.3.3.6, 1.3.8.7
   Butanoyl-CoA + Flavin adenine dinucleotide oxidized <-> Crotonoyl-CoA + Flavin adenine dinucleotide reduced  (cytosol)
   Genes: fadE
   Rhea 24006, 30733; KEGG R01175; MetaNetX MNXR95302

2. 3-hydroxyacyl-CoA dehydratase (3-hydroxybutanoyl-CoA), EC 4.2.1.150, 4.2.1.17, 4.2.1.55
   (S)-3-Hydroxybutanoyl-CoA <-> Crotonoyl-CoA + H2O  (cytosol)
   Genes: fadB or fadJ
   Rhea 26559, 26558; KEGG R03026; MetaNetX MNXR97883

3. Acyl-CoA dehydrogenase (hexanoyl-CoA), EC 1.3.99.3
   Flavin adenine dinucleotide oxidized + Hexanoyl-CoA (n-C6:0CoA) <-> Flavin adenine dinucleotide reduced + Trans-Hex-2-enoyl-CoA  (cytosol)
   Genes: fadE
   MetaNetX MNXR95303

4. 3-hydroxyacyl-CoA dehydratase (3-hydroxyhexanoyl-CoA), EC 4.2.1.17, 4.2.1.74
   (S)-3-Hydroxyhexanoyl-CoA <-> H2O + Trans-Hex-2-enoyl-CoA  (cytosol)
   Genes: fadB or fadJ
   Rhea 30548, 30547; KEGG R04749; MetaNetX MNXR97886

5. Acyl-CoA dehydrogenase (octanoyl-CoA), EC 1.3.99.3, 1.3.99.-, 1.3.3.6, 1.3.8.8, 1.3.8.7
   Flavin adenine dinucleotide oxidized + Octanoyl-CoA (n-C8:0CoA) <-> Flavin adenine dinucleotide reduced + Trans-Oct-2-enoyl-CoA  (cytosol)
   Genes: fadE
   Rhea 48182, 30945; KEGG R03777; MetaNetX MNXR95304

6. 3-hydroxyacyl-CoA dehydratase (3-hydroxyoctanoyl-CoA), EC 4.2.1.17, 4.2.1.74
   (S)-3-Hydroxyoctanoyl-CoA <-> H2O + Trans-Oct-2-enoyl-CoA  (cytosol)
   Genes: fadB or fadJ
   Rhea 31202, 31200; KEGG R04746; MetaNetX MNXR97888

7. Acyl-CoA dehydrogenase (decanoyl-CoA), EC 1.3.99.3
   Decanoyl-CoA (n-C10:0CoA) + Flavin adenine dinucleotide oxidized <-> Trans-Dec-2-enoyl-CoA + Flavin adenine dinucleotide reduced  (cytosol)
   Genes: fadE
   MetaNetX MNXR95298

8. 3-hydroxyacyl-CoA dehydratase (3-hydroxydecanoyl-CoA), EC 4.2.1.17, 4.2.1.74
   (S)-3-Hydroxydecanoyl-CoA <-> Trans-Dec-2-enoyl-CoA + H2O  (cytosol)
   Genes: fadB or fadJ
   Rhea 31193, 31191; KEGG R04744; MetaNetX MNXR97889

9. Acyl-CoA dehydrogenase (dodecanoyl-CoA), EC 1.3.99.3, 1.3.99.-, 1.3.3.6, 1.3.8.8, 1.3.8.7
   Dodecanoyl-CoA (n-C12:0CoA) + Flavin adenine dinucleotide oxidized <-> Trans-Dodec-2-enoyl-CoA + Flavin adenine dinucleotide reduced  (cytosol)
   Genes: fadE
   Rhea 47298, 47296; KEGG R03857; MetaNetX MNXR95299

10. 3-hydroxyacyl-CoA dehydratase (3-hydroxydodecanoyl-CoA), EC 4.2.1.17, 4.2.1.74
   (S)-3-Hydroxydodecanoyl-CoA <-> Trans-Dodec-2-enoyl-CoA + H2O  (cytosol)
   Genes: fadB or fadJ
   Rhea 31078, 31075; KEGG R04170; MetaNetX MNXR97890

11. Acyl-CoA dehydrogenase (tetradecanoyl-CoA), EC 1.3.99.3, 1.3.8.9, 1.3.99.-, 1.3.3.6, 1.3.8.8, 1.3.8.7
   Flavin adenine dinucleotide oxidized + Tetradecanoyl-CoA (n-C14:0CoA) <-> Flavin adenine dinucleotide reduced + Trans-Tetradec-2-enoyl-CoA  (cytosol)
   Genes: fadE
   Rhea 28361, 28358; KEGG R03990; MetaNetX MNXR95300

12. 3-cis-2-trans-enoyl-CoA isomerase, EC 5.3.3.8
   Tetradecenoyl-CoA (n-C14:1CoA) <-> Trans-Tetradec-2-enoyl-CoA  (cytosol)
   Genes: fadB
   MetaNetX MNXR96940

13. 3-hydroxyacyl-CoA dehydratase (3-hydroxytetradecanoyl-CoA), EC 4.2.1.17, 4.2.1.74
   (S)-3-Hydroxytetradecanoyl-CoA <-> H2O + Trans-Tetradec-2-enoyl-CoA  (cytosol)
   Genes: fadB or fadJ
   Rhea 31173, 31171; KEGG R04740; MetaNetX MNXR97891

14. Acyl-CoA dehydrogenase (octadecanoyl-CoA)
   Flavin adenine dinucleotide oxidized + Stearoyl-CoA (n-C18:0CoA) <-> Flavin adenine dinucleotide reduced + Trans-Octadec-2-enoyl-CoA  (cytosol)
   Genes: fadE
   Rhea 40846, 47240; MetaNetX MNXR95317

15. 3-cis-2-trans-enoyl-CoA isomerase, EC 5.3.3.8
   Octadecenoyl-CoA (n-C18:1CoA) <-> Trans-Octadec-2-enoyl-CoA  (cytosol)
   Genes: fadB
   MetaNetX MNXR96942

16. 3-hydroxyacyl-CoA dehydratase (3-hydroxyoctadecanoyl-CoA), EC 4.2.1.134, 4.2.1.17
   (S)-3-Hydroxyoctadecanoyl-CoA <-> H2O + Trans-Octadec-2-enoyl-CoA  (cytosol)
   Genes: fadB or fadJ
   MetaNetX MNXR97893

17. 3-cis-2-trans-enoyl-CoA isomerase, EC 5.3.3.8
   Hexadecenoyl-CoA (n-C16:1CoA) <-> Trans-Hexadec-2-enoyl-CoA  (cytosol)
   Genes: fadB
   MetaNetX MNXR96941

18. Acyl-CoA dehydrogenase (hexadecanoyl-CoA), EC 1.3.99.3, 1.3.8.9, 1.3.99.-, 1.3.3.6, 1.3.8.8, 1.3.8.7
   Flavin adenine dinucleotide oxidized + Palmitoyl-CoA (n-C16:0CoA) <-> Flavin adenine dinucleotide reduced + Trans-Hexadec-2-enoyl-CoA  (cytosol)
   Genes: fadE
   Rhea 43449, 30748; KEGG R01279; MetaNetX MNXR95301

19. 3-hydroxyacyl-CoA dehydratase (3-hydroxyhexadecanoyl-CoA), EC 4.2.1.17, 4.2.1.74
   (S)-3-Hydroxyhexadecanoyl-CoA <-> H2O + Trans-Hexadec-2-enoyl-CoA  (cytosol)
   Genes: fadB or fadJ
   Rhea 31163, 31166; KEGG R04738; MetaNetX MNXR97892

20. 3-cis-2-trans-enoyl-CoA isomerase, EC 5.3.3.8
   Octadecenoyl-CoA (n-C18:1CoA) -> Trans-Octadec-2-enoyl-CoA  (cytosol)
   Genes: EcDH1_4135
   MetaNetX MNXR96942

21. 3-cis-2-trans-enoyl-CoA isomerase, EC 5.3.3.8
   Hexadecenoyl-CoA (n-C16:1CoA) -> Trans-Hexadec-2-enoyl-CoA  (cytosol)
   Genes: EcDH1_4135
   MetaNetX MNXR96941

22. 3-cis-2-trans-enoyl-CoA isomerase, EC 5.3.3.8
   Tetradecenoyl-CoA (n-C14:1CoA) -> Trans-Tetradec-2-enoyl-CoA  (cytosol)
   Genes: EcDH1_4135
   MetaNetX MNXR96940

23. Acetyl-CoA C-acetyltransferase, EC 2.3.1.9
   2 Acetyl-CoA <-> Acetoacetyl-CoA + Coenzyme A  (cytosol)
   Genes: atoB or fadI or fadA
   Rhea 21038, 21037; KEGG R00238; MetaNetX MNXR95194

24. 3-hydroxyacyl-CoA dehydrogenase (acetoacetyl-CoA), EC 1.1.1.35
   Acetoacetyl-CoA + H+ + Nicotinamide adenine dinucleotide - reduced <-> (S)-3-Hydroxybutanoyl-CoA + Nicotinamide adenine dinucleotide  (cytosol)
   Genes: fadB or fadJ
   Rhea 30801, 30802; KEGG R01975; MetaNetX MNXR100541

25. 3-hydroxyacyl-CoA dehydrogenase (acetoacetyl-CoA), EC 1.1.1.35
   (S)-3-Hydroxybutanoyl-CoA + Nicotinamide adenine dinucleotide -> Acetoacetyl-CoA + H+ + Nicotinamide adenine dinucleotide - reduced  (cytosol)
   Genes: EcDH1_4135 or EcDH1_1316
   Rhea 30801, 30802; KEGG R01975; MetaNetX MNXR100541

26. Acetyl-CoA C-acyltransferase (butanoyl-CoA) (r), EC 2.3.1.9, 2.3.1.16
   Acetyl-CoA + Butanoyl-CoA <-> 3-Oxohexanoyl-CoA + Coenzyme A  (cytosol)
   Genes: fadI or fadA
   Rhea 31114, 31113; KEGG R01177; MetaNetX MNXR95196

27. 3-hydroxyacyl-CoA dehydrogenase (3-oxohexanoyl-CoA), EC 1.1.1.35, 1.1.1.211
   3-Oxohexanoyl-CoA + H+ + Nicotinamide adenine dinucleotide - reduced <-> (S)-3-Hydroxyhexanoyl-CoA + Nicotinamide adenine dinucleotide  (cytosol)
   Genes: fadB or fadJ
   Rhea 31145, 31144; KEGG R04748; MetaNetX MNXR100543

28. 3-hydroxyacyl-CoA dehydrogenase (3-oxohexanoyl-CoA), EC 1.1.1.35, 1.1.1.211
   (S)-3-Hydroxyhexanoyl-CoA + Nicotinamide adenine dinucleotide -> 3-Oxohexanoyl-CoA + H+ + Nicotinamide adenine dinucleotide - reduced  (cytosol)
   Genes: EcDH1_4135 or EcDH1_1316
   Rhea 31145, 31144; KEGG R04748; MetaNetX MNXR100543

29. Acetyl-CoA C-acyltransferase (hexanoyl-CoA) (r), EC 2.3.1.9
   Acetyl-CoA + Hexanoyl-CoA (n-C6:0CoA) <-> 3-Oxooctanoyl-CoA + Coenzyme A  (cytosol)
   Genes: fadI or fadA
   MetaNetX MNXR95197

30. 3-hydroxyacyl-CoA dehydrogenase (3-oxooctanoyl-CoA), EC 1.1.1.35, 1.1.1.211
   3-Oxooctanoyl-CoA + H+ + Nicotinamide adenine dinucleotide - reduced <-> (S)-3-Hydroxyoctanoyl-CoA + Nicotinamide adenine dinucleotide  (cytosol)
   Genes: fadB or fadJ
   Rhea 31196, 31198; KEGG R04745; MetaNetX MNXR100544

31. 3-hydroxyacyl-CoA dehydrogenase (3-oxooctanoyl-CoA), EC 1.1.1.35, 1.1.1.211
   (S)-3-Hydroxyoctanoyl-CoA + Nicotinamide adenine dinucleotide -> 3-Oxooctanoyl-CoA + H+ + Nicotinamide adenine dinucleotide - reduced  (cytosol)
   Genes: EcDH1_1316 or EcDH1_4135
   Rhea 31196, 31198; KEGG R04745; MetaNetX MNXR100544

32. Acetyl-CoA C-acyltransferase (octanoyl-CoA) (r), EC 2.3.1.9, 2.3.1.16
   Acetyl-CoA + Octanoyl-CoA (n-C8:0CoA) <-> 3-Oxodecanoyl-CoA + Coenzyme A  (cytosol)
   Genes: fadI or fadA
   Rhea 31087, 31089; KEGG R03778; MetaNetX MNXR95198

33. 3-hydroxyacyl-CoA dehydrogenase (3-oxodecanoyl-CoA), EC 1.1.1.35, 1.1.1.211
   3-Oxodecanoyl-CoA + H+ + Nicotinamide adenine dinucleotide - reduced <-> (S)-3-Hydroxydecanoyl-CoA + Nicotinamide adenine dinucleotide  (cytosol)
   Genes: fadB or fadJ
   Rhea 31190, 31187; KEGG R04743; MetaNetX MNXR100545

34. 3-hydroxyacyl-CoA dehydrogenase (3-oxodecanoyl-CoA), EC 1.1.1.35, 1.1.1.211
   (S)-3-Hydroxydecanoyl-CoA + Nicotinamide adenine dinucleotide -> 3-Oxodecanoyl-CoA + H+ + Nicotinamide adenine dinucleotide - reduced  (cytosol)
   Genes: EcDH1_4135 or EcDH1_1316
   Rhea 31190, 31187; KEGG R04743; MetaNetX MNXR100545

35. Acetyl-CoA C-acyltransferase (decanoyl-CoA) (r), EC 2.3.1.9
   Acetyl-CoA + Decanoyl-CoA (n-C10:0CoA) <-> 3-Oxododecanoyl-CoA + Coenzyme A  (cytosol)
   Genes: fadI or fadA
   MetaNetX MNXR95199

36. 3-hydroxyacyl-CoA dehydrogenase (3-oxododecanoyl-CoA), EC 1.1.1.35, 1.1.1.211
   3-Oxododecanoyl-CoA + H+ + Nicotinamide adenine dinucleotide - reduced <-> (S)-3-Hydroxydodecanoyl-CoA + Nicotinamide adenine dinucleotide  (cytosol)
   Genes: fadB or fadJ
   Rhea 31182, 31181; KEGG R04741; MetaNetX MNXR100546

37. 3-hydroxyacyl-CoA dehydrogenase (3-oxododecanoyl-CoA), EC 1.1.1.35, 1.1.1.211
   (S)-3-Hydroxydodecanoyl-CoA + Nicotinamide adenine dinucleotide -> 3-Oxododecanoyl-CoA + H+ + Nicotinamide adenine dinucleotide - reduced  (cytosol)
   Genes: EcDH1_4135 or EcDH1_1316
   Rhea 31182, 31181; KEGG R04741; MetaNetX MNXR100546

38. Acetyl-CoA C-acyltransferase (dodecanoyl-CoA) (r), EC 2.3.1.9, 2.3.1.16
   Acetyl-CoA + Dodecanoyl-CoA (n-C12:0CoA) <-> 3-Oxotetradecanoyl-CoA + Coenzyme A  (cytosol)
   Genes: fadI or fadA
   Rhea 31093, 31094; KEGG R03858; MetaNetX MNXR95201

39. 3-hydroxyacyl-CoA dehydrogenase (3-oxotetradecanoyl-CoA), EC 1.1.1.35, 1.1.1.211
   3-Oxotetradecanoyl-CoA + H+ + Nicotinamide adenine dinucleotide - reduced <-> (S)-3-Hydroxytetradecanoyl-CoA + Nicotinamide adenine dinucleotide  (cytosol)
   Genes: fadB or fadJ
   Rhea 31169, 31167; KEGG R04739; MetaNetX MNXR100547

40. 3-hydroxyacyl-CoA dehydrogenase (3-oxotetradecanoyl-CoA), EC 1.1.1.35, 1.1.1.211
   (S)-3-Hydroxytetradecanoyl-CoA + Nicotinamide adenine dinucleotide -> 3-Oxotetradecanoyl-CoA + H+ + Nicotinamide adenine dinucleotide - reduced  (cytosol)
   Genes: EcDH1_4135 or EcDH1_1316
   Rhea 31169, 31167; KEGG R04739; MetaNetX MNXR100547

41. Acetyl-CoA C-acyltransferase (tetradecanoyl-CoA) (r), EC 2.3.1.9, 2.3.1.16, 2.3.1.155
   Acetyl-CoA + Tetradecanoyl-CoA (n-C14:0CoA) <-> 3-Oxohexadecanoyl-CoA + Coenzyme A  (cytosol)
   Genes: fadI or fadA
   Rhea 18163, 18164; KEGG R03991; MetaNetX MNXR95203

42. 3-hydroxyacyl-CoA dehydrogenase (3-oxohexadecanoyl-CoA), EC 1.1.1.35, 1.1.1.211
   3-Oxohexadecanoyl-CoA + H+ + Nicotinamide adenine dinucleotide - reduced <-> (S)-3-Hydroxyhexadecanoyl-CoA + Nicotinamide adenine dinucleotide  (cytosol)
   Genes: fadB or fadJ
   Rhea 31161, 31160; KEGG R04737; MetaNetX MNXR100548

43. 3-hydroxyacyl-CoA dehydrogenase (3-oxohexadecanoyl-CoA), EC 1.1.1.35, 1.1.1.211
   (S)-3-Hydroxyhexadecanoyl-CoA + Nicotinamide adenine dinucleotide -> 3-Oxohexadecanoyl-CoA + H+ + Nicotinamide adenine dinucleotide - reduced  (cytosol)
   Genes: EcDH1_4135 or EcDH1_1316
   Rhea 31161, 31160; KEGG R04737; MetaNetX MNXR100548

44. Acetyl-CoA acyltransferase (hexadecanoyl-CoA), (r)
   3-Oxooctadecanoyl-CoA + Coenzyme A <-> Acetyl-CoA + Palmitoyl-CoA (n-C16:0CoA)  (cytosol)
   Genes: fadI or fadA
   Rhea 35282, 35280; MetaNetX MNXR95204

45. Acetyl-CoA ACP transacylase, EC 2.3.1.180, 2.3.1.85, 2.3.1.86, 2.3.1.179, 2.3.1.-, 2.3.1.38, 2.3.1.41
   Acyl carrier protein + Acetyl-CoA <-> Acetyl-ACP + Coenzyme A  (cytosol)
   Genes: acpP and fabH
   KEGG R01624; MetaNetX MNXR95376

46. Beta-ketoacyl-ACP synthase, EC 2.3.1.180, 2.3.1.85, 2.3.1.86, 2.3.1.179, 2.3.1.-, 2.3.1.41
   Acetyl-ACP + H+ + Malonyl-[acyl-carrier protein] -> Acyl carrier protein + Acetoacetyl-ACP + CO2  (cytosol)
   Genes: fabB or fabF
   KEGG R04355; MetaNetX MNXR100912

47. Malonyl-CoA-ACP transacylase, EC 2.3.1.85, 2.3.1.86, 2.3.1.0, 2.3.1.39, 2.3.1.-
   Acyl carrier protein + Malonyl CoA <-> Coenzyme A + Malonyl-[acyl-carrier protein]  (cytosol)
   Genes: acpP and fabD
   KEGG R01626; MetaNetX MNXR101421

48. Beta-ketoacyl-ACP synthase (2), EC 2.3.1.180
   Acetyl-CoA + H+ + Malonyl-[acyl-carrier protein] -> Acetoacetyl-ACP + CO2 + Coenzyme A  (cytosol)
   Genes: fabH
   KEGG R10707; MetaNetX MNXR100913

49. Malonyl-ACP decarboxylase, EC 4.1.1.87
   H+ + Malonyl-[acyl-carrier protein] -> Acetyl-ACP + CO2  (cytosol)
   Genes: fabB
   KEGG R09482; MetaNetX MNXR101327

50. Acetyl-CoA carboxylase, EC 6.4.1.2
   Acetyl-CoA + ATP + Bicarbonate -> ADP + H+ + Malonyl CoA + Phosphate  (cytosol)
   Genes: accA and accD and accB and accC
   Rhea 11308, 11311; KEGG R00742; MetaNetX MNXR95219

51. 3-hydroxyacyl-CoA dehydrogenase (3-oxooctadecanoyl-CoA), peroxisomal, EC 1.1.1.35
   3-Oxooctadecanoyl-CoA + H+ + Nicotinamide adenine dinucleotide - reduced <-> (S)-3-Hydroxyoctadecanoyl-CoA + Nicotinamide adenine dinucleotide  (cytosol)
   Genes: fadB or fadJ
   MetaNetX MNXR100549

52. 3-hydroxyacyl-CoA dehydrogenase (3-oxooctadecanoyl-CoA), EC 1.1.1.35
   (S)-3-Hydroxyoctadecanoyl-CoA + Nicotinamide adenine dinucleotide -> 3-Oxooctadecanoyl-CoA + H+ + Nicotinamide adenine dinucleotide - reduced  (cytosol)
   Genes: EcDH1_4135 or EcDH1_1316
   MetaNetX MNXR100549

Genes: atoB, fadI, fadA, fadE, acpP, fabH, accA, accD, accB, accC, fadB, fadJ, fabB, fabF, fabD, EcDH1_1316, EcDH1_4135